Caption: Metabolic network of Clostridium acetobutylicum. Updated pathway from original published work (Servinsky et al.).
Paper: Co-feeding glucose with either gluconate or galacturonate during clostridial fermentations provides metabolic fine-tuning capabilities. Theresah N. K. Zu, et al. Sci Rep. 2021;11:29. PMC7794554, F1
Pathway figure: Metabolic network of Clostridium acetobutylicum
